MNXR158734: Acyl Coenzyme A:Cholesterol O-Acyltransferase

Reaction: nonadecanoyl-CoA (MNXM1103983) + cholesterol (MNXM726122) = cholesteryl nonadecanoate (MNXM33837) + CoA (MNXM727276)
Mass and charge balanced.

The same reaction in each source database:
- BiGG HMR_3645 (Acyl Coenzyme A:Cholesterol O-Acyltransferase): Coenzyme A + Cholest-5-En-3Beta-Yl Nonadecanoate = Chsterol c + Nonadecanoyl Coenzyme A
- VMH HMR_3645: cholesterol + Nonadecanoyl Coenzyme A => Coenzyme A + Cholest-5-En-3Beta-Yl Nonadecanoate
